MNXR185535: beta-galactoside alpha-(2,6)-sialyltransferase

Reaction: CMP + H(+) + a {alpha-D-Sial-(2->6)-beta-D-Gal-(1->4)-beta-D-GlcNAc-(1->2)-[beta-D-Gal-(1->4)-beta-D-GlcNAc-(1->4)]-alpha-D-Man-(1->3)-[alpha-D-Sial-(2->3)-beta-D-Gal-(1->4)-beta-D-GlcNAc-(1->2)-[beta-D-Gal-(1->4)-beta-D-GlcNAc-(1->6)]-alpha-D-Man-(1->6)]-beta-D-Man-(1->4)-beta-D-GlcNAc-(1->4)-beta-D-GlcNAc}-N-Asn-[protein] = CMP-N-acetyl-beta-neuraminate + a {beta-D-Gal-(1->4)-beta-D-GlcNAc-(1->2)-[beta-D-Gal-(1->4)-beta-D-GlcNAc-(1->4)]-alpha-D-Man-(1->3)-[alpha-D-Sial-(2->3)-beta-D-Gal-(1->4)-beta-D-GlcNAc-(1->2)-[beta-D-Gal-(1->4)-beta-D-GlcNAc-(1->6)]-alpha-D-Man-(1->6)]-beta-D-Man-(1->4)-beta-D-GlcNAc-(1->4)-beta-D-GlcNAc}-N-Asn-[protein]
Mass and charge balanced.
EC numbers: 2.4.3.1 (beta-galactoside alpha-(2,6)-sialyltransferase)

The same reaction in each source database:
- MetaCyc RXN-19003: CMP-N-acetyl-beta-neuraminate + a {beta-D-Gal-(1->4)-beta-D-GlcNAc-(1->2)-[beta-D-Gal-(1->4)-beta-D-GlcNAc-(1->4)]-alpha-D-Man-(1->3)-[alpha-D-Sial-(2->3)-beta-D-Gal-(1->4)-beta-D-GlcNAc-(1->2)-[beta-D-Gal-(1->4)-beta-D-GlcNAc-(1->6)]-alpha-D-Man-(1->6)]-beta-D-Man-(1->4)-beta-D-GlcNAc-(1->4)-beta-D-GlcNAc}-N-Asn-[protein] => a {alpha-D-Sial-(2->6)-beta-D-Gal-(1->4)-beta-D-GlcNAc-(1->2)-[beta-D-Gal-(1->4)-beta-D-GlcNAc-(1->4)]-alpha-D-Man-(1->3)-[alpha-D-Sial-(2->3)-beta-D-Gal-(1->4)-beta-D-GlcNAc-(1->2)-[beta-D-Gal-(1->4)-beta-D-GlcNAc-(1->6)]-alpha-D-Man-(1->6)]-beta-D-Man-(1->4)-beta-D-GlcNAc-(1->4)-beta-D-GlcNAc}-N-Asn-[protein] + CMP + H+
- ModelSEED rxn44101: CMP-N-acetylneuraminate + 13-Sial-Gal-N-glycans = CMP + H+ + 13-and-16-Sial-Gal-N-glycans
